Organism: Homo sapiens
Category: Drug Action

## Compounds and other labels in the diagram
Benzatropine

Pathway: Benzatropine Drug Metabolism Action Pathway (SMP0142706, PW144374)